Causal activity model. Organism: Homo sapiens.

1. cytokine activity, enabled by EDA [PMID 11039935]
   input: EDA2R [GO_REF:0000024]
   occurs in: extracellular region [GO_REF:0000024]
   part of: non-canonical NF-kappaB signal transduction (part of positive regulation of myoblast fusion) [GO_REF:0000024]
   directly positively regulates (+) step 2 (EDA2R transmembrane signaling receptor activity) [GO_REF:0000024]

2. transmembrane signaling receptor activity, enabled by EDA2R [PMID 11039935]
   input: MAP3K14 [GO_REF:0000024]
   occurs in: plasma membrane (part of skeletal muscle myoblast) [PMID 12270937]
   part of: non-canonical NF-kappaB signal transduction (part of positive regulation of myoblast fusion) [GO_REF:0000024]
   directly positively regulates (+) step 3 (MAP3K14 protein serine/threonine kinase activity) [GO_REF:0000024]

3. protein serine/threonine kinase activity, enabled by MAP3K14 [GO_REF:0000024]
   input: NFKB2 [GO_REF:0000024]
   occurs in: cytosol (part of skeletal muscle myoblast) [GO_REF:0000024]
   part of: non-canonical NF-kappaB signal transduction (part of positive regulation of myoblast fusion) [GO_REF:0000024]
   directly positively regulates (+) step 4 (NF-kappaB complex DNA-binding transcription activator activity, RNA polymerase II-specific) [GO_REF:0000024]

4. DNA-binding transcription activator activity, RNA polymerase II-specific, enabled by NF-kappaB complex (made of NFKB2, RELB) [GO_REF:0000024]
   input: MYMX [GO_REF:0000024]
   occurs in: nucleus (part of skeletal muscle myoblast) [GO_REF:0000024]
   part of: non-canonical NF-kappaB signal transduction (part of positive regulation of myoblast fusion) [GO_REF:0000024]
   indirectly positively regulates (+) step 5 (MYMX fusogenic activity) [GO_REF:0000024]

5. fusogenic activity, enabled by MYMX [GO_REF:0000024]
   occurs in: plasma membrane (part of skeletal muscle myoblast) [GO_REF:0000024]
   part of: myoblast fusion involved in skeletal muscle regeneration (part of skeletal muscle tissue regeneration) [GO_REF:0000024]

Gene products: EDA, EDA2R, MAP3K14, MYMX, NFKB2, RELB

Model: EDA2R-NIK-myomixer signaling in myoblast fusion (Human)
Curated with GO AI HUB. Human orthologue model of the EDA-A2/EDA2R-NIK-Myomixer myoblast fusion axis, inferred by sequence similarity (ECO:0000250, GO_REF:0000024) from the mouse model gomodel:6ab067da00013382 (PMID:42982041).